SynGO synapse annotation of Ache
GO-CAM causal activity model. Organism: Rattus norvegicus.
Rationale: Localized in synaptic cleft (Fig.3-5), has activity to breakdown ACh (Table 3). 11/12/2017 Pim - The authors make the case that the "amphiphilic (membrane-anchored) G4 AChE...which is attached to the membrane by hydrophobic non-catalytic subunit called PRiMA (proline-rich membrane anchor)" arrangement of AChE is responsible for the elevated AChE activity observed in muscles after exercise.. Experimental description: All experiments were performed in rat species; "Frozen sections (15-20 μm) of junctional regions of rat leg muscles were cut ...."
Gene products: Ache

Annotated activities:
1. activity of Ache [enzymatic activity assay: PMID 26820598]
   part of: obsolete neurotransmitter catabolic process (occurs in neuromuscular junction) [PMID 26820598]